Nr1h4: innate immunity interactions
Curated in InnateDB. Organism: Mus musculus.

Complex of 3 interactors (physical association). pull down, PMID 14701856